Curated chemical-gene interactions, Comparative Toxicogenomics Database (part 6 of 8)
Organism: Homo sapiens

- [NOG protein co-treated with the compound co-treated with dorsomorphin co-treated with 4-(5-benzo(1,3)dioxol-5-yl-4-pyridin-2-yl-1H-imidazol-2-yl)benzamide] results in decreased expression of PIP4K2A mRNA (PMID 27188386)
- [NOG protein co-treated with the compound co-treated with dorsomorphin co-treated with 4-(5-benzo(1,3)dioxol-5-yl-4-pyridin-2-yl-1H-imidazol-2-yl)benzamide] results in decreased expression of PKNOX2 mRNA (PMID 27188386)
- [NOG protein co-treated with the compound co-treated with dorsomorphin co-treated with 4-(5-benzo(1,3)dioxol-5-yl-4-pyridin-2-yl-1H-imidazol-2-yl)benzamide] results in decreased expression of PLXNC1 mRNA (PMID 27188386)
- [NOG protein co-treated with the compound co-treated with dorsomorphin co-treated with 4-(5-benzo(1,3)dioxol-5-yl-4-pyridin-2-yl-1H-imidazol-2-yl)benzamide] results in decreased expression of POU3F1 mRNA (PMID 27188386)
- [NOG protein co-treated with the compound co-treated with dorsomorphin co-treated with 4-(5-benzo(1,3)dioxol-5-yl-4-pyridin-2-yl-1H-imidazol-2-yl)benzamide] results in decreased expression of POU3F2 mRNA (PMID 27188386)
- [NOG protein co-treated with the compound co-treated with dorsomorphin co-treated with 4-(5-benzo(1,3)dioxol-5-yl-4-pyridin-2-yl-1H-imidazol-2-yl)benzamide] results in decreased expression of POU4F1 mRNA (PMID 27188386)
- [NOG protein co-treated with the compound co-treated with dorsomorphin co-treated with 4-(5-benzo(1,3)dioxol-5-yl-4-pyridin-2-yl-1H-imidazol-2-yl)benzamide] results in decreased expression of PPFIA4 mRNA (PMID 27188386)
- [NOG protein co-treated with the compound co-treated with dorsomorphin co-treated with 4-(5-benzo(1,3)dioxol-5-yl-4-pyridin-2-yl-1H-imidazol-2-yl)benzamide] results in decreased expression of PPIL2 mRNA (PMID 27188386)
- [NOG protein co-treated with the compound co-treated with dorsomorphin co-treated with 4-(5-benzo(1,3)dioxol-5-yl-4-pyridin-2-yl-1H-imidazol-2-yl)benzamide] results in decreased expression of PPP1R16A mRNA (PMID 27188386)
- [NOG protein co-treated with the compound co-treated with dorsomorphin co-treated with 4-(5-benzo(1,3)dioxol-5-yl-4-pyridin-2-yl-1H-imidazol-2-yl)benzamide] results in decreased expression of PPP1R17 mRNA (PMID 27188386)
- [NOG protein co-treated with the compound co-treated with dorsomorphin co-treated with 4-(5-benzo(1,3)dioxol-5-yl-4-pyridin-2-yl-1H-imidazol-2-yl)benzamide] results in decreased expression of PPP1R1A mRNA (PMID 27188386)
- [NOG protein co-treated with the compound co-treated with dorsomorphin co-treated with 4-(5-benzo(1,3)dioxol-5-yl-4-pyridin-2-yl-1H-imidazol-2-yl)benzamide] results in decreased expression of PPP2R2B mRNA (PMID 27188386)
- [NOG protein co-treated with the compound co-treated with dorsomorphin co-treated with 4-(5-benzo(1,3)dioxol-5-yl-4-pyridin-2-yl-1H-imidazol-2-yl)benzamide] results in decreased expression of PRIMA1 mRNA (PMID 27188386)
- [NOG protein co-treated with the compound co-treated with dorsomorphin co-treated with 4-(5-benzo(1,3)dioxol-5-yl-4-pyridin-2-yl-1H-imidazol-2-yl)benzamide] results in decreased expression of PRKCB mRNA (PMID 27188386)
- [NOG protein co-treated with the compound co-treated with dorsomorphin co-treated with 4-(5-benzo(1,3)dioxol-5-yl-4-pyridin-2-yl-1H-imidazol-2-yl)benzamide] results in decreased expression of PROK2 mRNA (PMID 27188386)
- [NOG protein co-treated with the compound co-treated with dorsomorphin co-treated with 4-(5-benzo(1,3)dioxol-5-yl-4-pyridin-2-yl-1H-imidazol-2-yl)benzamide] results in decreased expression of PRORSD1P mRNA (PMID 27188386)
- [NOG protein co-treated with the compound co-treated with dorsomorphin co-treated with 4-(5-benzo(1,3)dioxol-5-yl-4-pyridin-2-yl-1H-imidazol-2-yl)benzamide] results in decreased expression of PRSS23 mRNA (PMID 27188386)
- [NOG protein co-treated with the compound co-treated with dorsomorphin co-treated with 4-(5-benzo(1,3)dioxol-5-yl-4-pyridin-2-yl-1H-imidazol-2-yl)benzamide] results in decreased expression of PRUNE2 mRNA (PMID 27188386)
- [NOG protein co-treated with the compound co-treated with dorsomorphin co-treated with 4-(5-benzo(1,3)dioxol-5-yl-4-pyridin-2-yl-1H-imidazol-2-yl)benzamide] results in decreased expression of PSMB8 mRNA (PMID 27188386)
- [NOG protein co-treated with the compound co-treated with dorsomorphin co-treated with 4-(5-benzo(1,3)dioxol-5-yl-4-pyridin-2-yl-1H-imidazol-2-yl)benzamide] results in decreased expression of PTGS1 mRNA (PMID 27188386)
- [NOG protein co-treated with the compound co-treated with dorsomorphin co-treated with 4-(5-benzo(1,3)dioxol-5-yl-4-pyridin-2-yl-1H-imidazol-2-yl)benzamide] results in decreased expression of PTP4A3 mRNA (PMID 27188386)
- [NOG protein co-treated with the compound co-treated with dorsomorphin co-treated with 4-(5-benzo(1,3)dioxol-5-yl-4-pyridin-2-yl-1H-imidazol-2-yl)benzamide] results in decreased expression of PTX3 mRNA (PMID 27188386)
- [NOG protein co-treated with the compound co-treated with dorsomorphin co-treated with 4-(5-benzo(1,3)dioxol-5-yl-4-pyridin-2-yl-1H-imidazol-2-yl)benzamide] results in decreased expression of PYGM mRNA (PMID 27188386)
- [NOG protein co-treated with the compound co-treated with dorsomorphin co-treated with 4-(5-benzo(1,3)dioxol-5-yl-4-pyridin-2-yl-1H-imidazol-2-yl)benzamide] results in decreased expression of RAB33A mRNA (PMID 27188386)
- [NOG protein co-treated with the compound co-treated with dorsomorphin co-treated with 4-(5-benzo(1,3)dioxol-5-yl-4-pyridin-2-yl-1H-imidazol-2-yl)benzamide] results in decreased expression of RAI2 mRNA (PMID 27188386)
- [NOG protein co-treated with the compound co-treated with dorsomorphin co-treated with 4-(5-benzo(1,3)dioxol-5-yl-4-pyridin-2-yl-1H-imidazol-2-yl)benzamide] results in decreased expression of RBFOX3 mRNA (PMID 27188386)
- [NOG protein co-treated with the compound co-treated with dorsomorphin co-treated with 4-(5-benzo(1,3)dioxol-5-yl-4-pyridin-2-yl-1H-imidazol-2-yl)benzamide] results in decreased expression of RBP7 mRNA (PMID 27188386)
- [NOG protein co-treated with the compound co-treated with dorsomorphin co-treated with 4-(5-benzo(1,3)dioxol-5-yl-4-pyridin-2-yl-1H-imidazol-2-yl)benzamide] results in decreased expression of REEP6 mRNA (PMID 27188386)
- [NOG protein co-treated with the compound co-treated with dorsomorphin co-treated with 4-(5-benzo(1,3)dioxol-5-yl-4-pyridin-2-yl-1H-imidazol-2-yl)benzamide] results in decreased expression of REPS2 mRNA (PMID 27188386)
- [NOG protein co-treated with the compound co-treated with dorsomorphin co-treated with 4-(5-benzo(1,3)dioxol-5-yl-4-pyridin-2-yl-1H-imidazol-2-yl)benzamide] results in decreased expression of RET mRNA (PMID 27188386)
- [NOG protein co-treated with the compound co-treated with dorsomorphin co-treated with 4-(5-benzo(1,3)dioxol-5-yl-4-pyridin-2-yl-1H-imidazol-2-yl)benzamide] results in decreased expression of RFLNB mRNA (PMID 27188386)
- [NOG protein co-treated with the compound co-treated with dorsomorphin co-treated with 4-(5-benzo(1,3)dioxol-5-yl-4-pyridin-2-yl-1H-imidazol-2-yl)benzamide] results in decreased expression of RFX2 mRNA (PMID 27188386)
- [NOG protein co-treated with the compound co-treated with dorsomorphin co-treated with 4-(5-benzo(1,3)dioxol-5-yl-4-pyridin-2-yl-1H-imidazol-2-yl)benzamide] results in decreased expression of RFX4 mRNA (PMID 27188386)
- [NOG protein co-treated with the compound co-treated with dorsomorphin co-treated with 4-(5-benzo(1,3)dioxol-5-yl-4-pyridin-2-yl-1H-imidazol-2-yl)benzamide] results in decreased expression of RGMA mRNA (PMID 27188386)
- [NOG protein co-treated with the compound co-treated with dorsomorphin co-treated with 4-(5-benzo(1,3)dioxol-5-yl-4-pyridin-2-yl-1H-imidazol-2-yl)benzamide] results in decreased expression of RGMB mRNA (PMID 27188386)
- [NOG protein co-treated with the compound co-treated with dorsomorphin co-treated with 4-(5-benzo(1,3)dioxol-5-yl-4-pyridin-2-yl-1H-imidazol-2-yl)benzamide] results in decreased expression of RIPPLY3 mRNA (PMID 27188386)
- [NOG protein co-treated with the compound co-treated with dorsomorphin co-treated with 4-(5-benzo(1,3)dioxol-5-yl-4-pyridin-2-yl-1H-imidazol-2-yl)benzamide] results in decreased expression of RMST mRNA (PMID 27188386)
- [NOG protein co-treated with the compound co-treated with dorsomorphin co-treated with 4-(5-benzo(1,3)dioxol-5-yl-4-pyridin-2-yl-1H-imidazol-2-yl)benzamide] results in decreased expression of RNF125 mRNA (PMID 27188386)
- [NOG protein co-treated with the compound co-treated with dorsomorphin co-treated with 4-(5-benzo(1,3)dioxol-5-yl-4-pyridin-2-yl-1H-imidazol-2-yl)benzamide] results in decreased expression of RNF130 mRNA (PMID 27188386)
- [NOG protein co-treated with the compound co-treated with dorsomorphin co-treated with 4-(5-benzo(1,3)dioxol-5-yl-4-pyridin-2-yl-1H-imidazol-2-yl)benzamide] results in decreased expression of RNF32-DT mRNA (PMID 27188386)
- [NOG protein co-treated with the compound co-treated with dorsomorphin co-treated with 4-(5-benzo(1,3)dioxol-5-yl-4-pyridin-2-yl-1H-imidazol-2-yl)benzamide] results in decreased expression of ROBO3 mRNA (PMID 27188386)
- [NOG protein co-treated with the compound co-treated with dorsomorphin co-treated with 4-(5-benzo(1,3)dioxol-5-yl-4-pyridin-2-yl-1H-imidazol-2-yl)benzamide] results in decreased expression of RRAS mRNA (PMID 27188386)
- [NOG protein co-treated with the compound co-treated with dorsomorphin co-treated with 4-(5-benzo(1,3)dioxol-5-yl-4-pyridin-2-yl-1H-imidazol-2-yl)benzamide] results in decreased expression of RSKR mRNA (PMID 27188386)
- [NOG protein co-treated with the compound co-treated with dorsomorphin co-treated with 4-(5-benzo(1,3)dioxol-5-yl-4-pyridin-2-yl-1H-imidazol-2-yl)benzamide] results in decreased expression of RSPH9 mRNA (PMID 27188386)
- [NOG protein co-treated with the compound co-treated with dorsomorphin co-treated with 4-(5-benzo(1,3)dioxol-5-yl-4-pyridin-2-yl-1H-imidazol-2-yl)benzamide] results in decreased expression of RSPO2 mRNA (PMID 27188386)
- [NOG protein co-treated with the compound co-treated with dorsomorphin co-treated with 4-(5-benzo(1,3)dioxol-5-yl-4-pyridin-2-yl-1H-imidazol-2-yl)benzamide] results in decreased expression of RUNDC3B mRNA (PMID 27188386)
- [NOG protein co-treated with the compound co-treated with dorsomorphin co-treated with 4-(5-benzo(1,3)dioxol-5-yl-4-pyridin-2-yl-1H-imidazol-2-yl)benzamide] results in decreased expression of SALL3 mRNA (PMID 27188386)
- [NOG protein co-treated with the compound co-treated with dorsomorphin co-treated with 4-(5-benzo(1,3)dioxol-5-yl-4-pyridin-2-yl-1H-imidazol-2-yl)benzamide] results in decreased expression of SAMD13 mRNA (PMID 27188386)
- [NOG protein co-treated with the compound co-treated with dorsomorphin co-treated with 4-(5-benzo(1,3)dioxol-5-yl-4-pyridin-2-yl-1H-imidazol-2-yl)benzamide] results in decreased expression of SAMHD1 mRNA (PMID 27188386)
- [NOG protein co-treated with the compound co-treated with dorsomorphin co-treated with 4-(5-benzo(1,3)dioxol-5-yl-4-pyridin-2-yl-1H-imidazol-2-yl)benzamide] results in decreased expression of SATB2 mRNA (PMID 27188386)
- [NOG protein co-treated with the compound co-treated with dorsomorphin co-treated with 4-(5-benzo(1,3)dioxol-5-yl-4-pyridin-2-yl-1H-imidazol-2-yl)benzamide] results in decreased expression of SCUBE2 mRNA (PMID 27188386)
- [NOG protein co-treated with the compound co-treated with dorsomorphin co-treated with 4-(5-benzo(1,3)dioxol-5-yl-4-pyridin-2-yl-1H-imidazol-2-yl)benzamide] results in decreased expression of SEC24B-AS1 mRNA (PMID 27188386)
- [NOG protein co-treated with the compound co-treated with dorsomorphin co-treated with 4-(5-benzo(1,3)dioxol-5-yl-4-pyridin-2-yl-1H-imidazol-2-yl)benzamide] results in decreased expression of SELENOM mRNA (PMID 27188386)
- [NOG protein co-treated with the compound co-treated with dorsomorphin co-treated with 4-(5-benzo(1,3)dioxol-5-yl-4-pyridin-2-yl-1H-imidazol-2-yl)benzamide] results in decreased expression of SELENOW mRNA (PMID 27188386)
- [NOG protein co-treated with the compound co-treated with dorsomorphin co-treated with 4-(5-benzo(1,3)dioxol-5-yl-4-pyridin-2-yl-1H-imidazol-2-yl)benzamide] results in decreased expression of SERPINB1 mRNA (PMID 27188386)
- [NOG protein co-treated with the compound co-treated with dorsomorphin co-treated with 4-(5-benzo(1,3)dioxol-5-yl-4-pyridin-2-yl-1H-imidazol-2-yl)benzamide] results in decreased expression of SEZ6 mRNA (PMID 27188386)
- [NOG protein co-treated with the compound co-treated with dorsomorphin co-treated with 4-(5-benzo(1,3)dioxol-5-yl-4-pyridin-2-yl-1H-imidazol-2-yl)benzamide] results in decreased expression of SFRP1 mRNA (PMID 27188386)
- [NOG protein co-treated with the compound co-treated with dorsomorphin co-treated with 4-(5-benzo(1,3)dioxol-5-yl-4-pyridin-2-yl-1H-imidazol-2-yl)benzamide] results in decreased expression of SHC3 mRNA (PMID 27188386)
- [NOG protein co-treated with the compound co-treated with dorsomorphin co-treated with 4-(5-benzo(1,3)dioxol-5-yl-4-pyridin-2-yl-1H-imidazol-2-yl)benzamide] results in decreased expression of SHISA6 mRNA (PMID 27188386)
- [NOG protein co-treated with the compound co-treated with dorsomorphin co-treated with 4-(5-benzo(1,3)dioxol-5-yl-4-pyridin-2-yl-1H-imidazol-2-yl)benzamide] results in decreased expression of SHISAL1 mRNA (PMID 27188386)
- [NOG protein co-treated with the compound co-treated with dorsomorphin co-treated with 4-(5-benzo(1,3)dioxol-5-yl-4-pyridin-2-yl-1H-imidazol-2-yl)benzamide] results in decreased expression of SIX3 mRNA (PMID 27188386)
- [NOG protein co-treated with the compound co-treated with dorsomorphin co-treated with 4-(5-benzo(1,3)dioxol-5-yl-4-pyridin-2-yl-1H-imidazol-2-yl)benzamide] results in decreased expression of SIX5 mRNA (PMID 27188386)
- [NOG protein co-treated with the compound co-treated with dorsomorphin co-treated with 4-(5-benzo(1,3)dioxol-5-yl-4-pyridin-2-yl-1H-imidazol-2-yl)benzamide] results in decreased expression of SKIDA1 mRNA (PMID 27188386)
- [NOG protein co-treated with the compound co-treated with dorsomorphin co-treated with 4-(5-benzo(1,3)dioxol-5-yl-4-pyridin-2-yl-1H-imidazol-2-yl)benzamide] results in decreased expression of SLC16A3 mRNA (PMID 27188386)
- [NOG protein co-treated with the compound co-treated with dorsomorphin co-treated with 4-(5-benzo(1,3)dioxol-5-yl-4-pyridin-2-yl-1H-imidazol-2-yl)benzamide] results in decreased expression of SLC18A2 mRNA (PMID 27188386)
- [NOG protein co-treated with the compound co-treated with dorsomorphin co-treated with 4-(5-benzo(1,3)dioxol-5-yl-4-pyridin-2-yl-1H-imidazol-2-yl)benzamide] results in decreased expression of SLC1A2 mRNA (PMID 27188386)
- [NOG protein co-treated with the compound co-treated with dorsomorphin co-treated with 4-(5-benzo(1,3)dioxol-5-yl-4-pyridin-2-yl-1H-imidazol-2-yl)benzamide] results in decreased expression of SLC25A21-AS1 mRNA (PMID 27188386)
- [NOG protein co-treated with the compound co-treated with dorsomorphin co-treated with 4-(5-benzo(1,3)dioxol-5-yl-4-pyridin-2-yl-1H-imidazol-2-yl)benzamide] results in decreased expression of SLC25A53 mRNA (PMID 27188386)
- [NOG protein co-treated with the compound co-treated with dorsomorphin co-treated with 4-(5-benzo(1,3)dioxol-5-yl-4-pyridin-2-yl-1H-imidazol-2-yl)benzamide] results in decreased expression of SLC6A15 mRNA (PMID 27188386)
- [NOG protein co-treated with the compound co-treated with dorsomorphin co-treated with 4-(5-benzo(1,3)dioxol-5-yl-4-pyridin-2-yl-1H-imidazol-2-yl)benzamide] results in decreased expression of SLC6A8 mRNA (PMID 27188386)
- [NOG protein co-treated with the compound co-treated with dorsomorphin co-treated with 4-(5-benzo(1,3)dioxol-5-yl-4-pyridin-2-yl-1H-imidazol-2-yl)benzamide] results in decreased expression of SMKR1 mRNA (PMID 27188386)
- [NOG protein co-treated with the compound co-treated with dorsomorphin co-treated with 4-(5-benzo(1,3)dioxol-5-yl-4-pyridin-2-yl-1H-imidazol-2-yl)benzamide] results in decreased expression of SMOC1 mRNA (PMID 27188386)
- [NOG protein co-treated with the compound co-treated with dorsomorphin co-treated with 4-(5-benzo(1,3)dioxol-5-yl-4-pyridin-2-yl-1H-imidazol-2-yl)benzamide] results in decreased expression of SNAP91 mRNA (PMID 27188386)
- [NOG protein co-treated with the compound co-treated with dorsomorphin co-treated with 4-(5-benzo(1,3)dioxol-5-yl-4-pyridin-2-yl-1H-imidazol-2-yl)benzamide] results in decreased expression of SNCAIP mRNA (PMID 27188386)
- [NOG protein co-treated with the compound co-treated with dorsomorphin co-treated with 4-(5-benzo(1,3)dioxol-5-yl-4-pyridin-2-yl-1H-imidazol-2-yl)benzamide] results in decreased expression of SNCA mRNA (PMID 27188386)
- [NOG protein co-treated with the compound co-treated with dorsomorphin co-treated with 4-(5-benzo(1,3)dioxol-5-yl-4-pyridin-2-yl-1H-imidazol-2-yl)benzamide] results in decreased expression of SOBP mRNA (PMID 27188386)
- [NOG protein co-treated with the compound co-treated with dorsomorphin co-treated with 4-(5-benzo(1,3)dioxol-5-yl-4-pyridin-2-yl-1H-imidazol-2-yl)benzamide] results in decreased expression of SORCS1 mRNA (PMID 27188386)
- [NOG protein co-treated with the compound co-treated with dorsomorphin co-treated with 4-(5-benzo(1,3)dioxol-5-yl-4-pyridin-2-yl-1H-imidazol-2-yl)benzamide] results in decreased expression of SOX1 mRNA (PMID 27188386)
- [NOG protein co-treated with the compound co-treated with dorsomorphin co-treated with 4-(5-benzo(1,3)dioxol-5-yl-4-pyridin-2-yl-1H-imidazol-2-yl)benzamide] results in decreased expression of SOX2 mRNA (PMID 27188386)
- [NOG protein co-treated with the compound co-treated with dorsomorphin co-treated with 4-(5-benzo(1,3)dioxol-5-yl-4-pyridin-2-yl-1H-imidazol-2-yl)benzamide] results in decreased expression of SOX2-OT mRNA (PMID 27188386)
- [NOG protein co-treated with the compound co-treated with dorsomorphin co-treated with 4-(5-benzo(1,3)dioxol-5-yl-4-pyridin-2-yl-1H-imidazol-2-yl)benzamide] results in decreased expression of SOX6 mRNA (PMID 27188386)
- [NOG protein co-treated with the compound co-treated with dorsomorphin co-treated with 4-(5-benzo(1,3)dioxol-5-yl-4-pyridin-2-yl-1H-imidazol-2-yl)benzamide] results in decreased expression of SP5 mRNA (PMID 27188386)
- [NOG protein co-treated with the compound co-treated with dorsomorphin co-treated with 4-(5-benzo(1,3)dioxol-5-yl-4-pyridin-2-yl-1H-imidazol-2-yl)benzamide] results in decreased expression of SPAG4 mRNA (PMID 27188386)
- [NOG protein co-treated with the compound co-treated with dorsomorphin co-treated with 4-(5-benzo(1,3)dioxol-5-yl-4-pyridin-2-yl-1H-imidazol-2-yl)benzamide] results in decreased expression of SPAG6 mRNA (PMID 27188386)
- [NOG protein co-treated with the compound co-treated with dorsomorphin co-treated with 4-(5-benzo(1,3)dioxol-5-yl-4-pyridin-2-yl-1H-imidazol-2-yl)benzamide] results in decreased expression of SPON1 mRNA (PMID 27188386)
- [NOG protein co-treated with the compound co-treated with dorsomorphin co-treated with 4-(5-benzo(1,3)dioxol-5-yl-4-pyridin-2-yl-1H-imidazol-2-yl)benzamide] results in decreased expression of SQLE mRNA (PMID 27188386)
- [NOG protein co-treated with the compound co-treated with dorsomorphin co-treated with 4-(5-benzo(1,3)dioxol-5-yl-4-pyridin-2-yl-1H-imidazol-2-yl)benzamide] results in decreased expression of SRCIN1 mRNA (PMID 27188386)
- [NOG protein co-treated with the compound co-treated with dorsomorphin co-treated with 4-(5-benzo(1,3)dioxol-5-yl-4-pyridin-2-yl-1H-imidazol-2-yl)benzamide] results in decreased expression of ST6GAL2 mRNA (PMID 27188386)
- [NOG protein co-treated with the compound co-treated with dorsomorphin co-treated with 4-(5-benzo(1,3)dioxol-5-yl-4-pyridin-2-yl-1H-imidazol-2-yl)benzamide] results in decreased expression of STK32A mRNA (PMID 27188386)
- [NOG protein co-treated with the compound co-treated with dorsomorphin co-treated with 4-(5-benzo(1,3)dioxol-5-yl-4-pyridin-2-yl-1H-imidazol-2-yl)benzamide] results in decreased expression of STOX1 mRNA (PMID 27188386)
- [NOG protein co-treated with the compound co-treated with dorsomorphin co-treated with 4-(5-benzo(1,3)dioxol-5-yl-4-pyridin-2-yl-1H-imidazol-2-yl)benzamide] results in decreased expression of SULF1 mRNA (PMID 27188386)
- [NOG protein co-treated with the compound co-treated with dorsomorphin co-treated with 4-(5-benzo(1,3)dioxol-5-yl-4-pyridin-2-yl-1H-imidazol-2-yl)benzamide] results in decreased expression of SYNGR3 mRNA (PMID 27188386)
- [NOG protein co-treated with the compound co-treated with dorsomorphin co-treated with 4-(5-benzo(1,3)dioxol-5-yl-4-pyridin-2-yl-1H-imidazol-2-yl)benzamide] results in decreased expression of SYT9 mRNA (PMID 27188386)
- [NOG protein co-treated with the compound co-treated with dorsomorphin co-treated with 4-(5-benzo(1,3)dioxol-5-yl-4-pyridin-2-yl-1H-imidazol-2-yl)benzamide] results in decreased expression of TAPT1-AS1 mRNA (PMID 27188386)
- [NOG protein co-treated with the compound co-treated with dorsomorphin co-treated with 4-(5-benzo(1,3)dioxol-5-yl-4-pyridin-2-yl-1H-imidazol-2-yl)benzamide] results in decreased expression of TCEAL2 mRNA (PMID 27188386)
- [NOG protein co-treated with the compound co-treated with dorsomorphin co-treated with 4-(5-benzo(1,3)dioxol-5-yl-4-pyridin-2-yl-1H-imidazol-2-yl)benzamide] results in decreased expression of TEKT2 mRNA (PMID 27188386)
- [NOG protein co-treated with the compound co-treated with dorsomorphin co-treated with 4-(5-benzo(1,3)dioxol-5-yl-4-pyridin-2-yl-1H-imidazol-2-yl)benzamide] results in decreased expression of TIGD7 mRNA (PMID 27188386)
- [NOG protein co-treated with the compound co-treated with dorsomorphin co-treated with 4-(5-benzo(1,3)dioxol-5-yl-4-pyridin-2-yl-1H-imidazol-2-yl)benzamide] results in decreased expression of TINCR mRNA (PMID 27188386)
- [NOG protein co-treated with the compound co-treated with dorsomorphin co-treated with 4-(5-benzo(1,3)dioxol-5-yl-4-pyridin-2-yl-1H-imidazol-2-yl)benzamide] results in decreased expression of TMEM132D mRNA (PMID 27188386)
- [NOG protein co-treated with the compound co-treated with dorsomorphin co-treated with 4-(5-benzo(1,3)dioxol-5-yl-4-pyridin-2-yl-1H-imidazol-2-yl)benzamide] results in decreased expression of TMEM132E mRNA (PMID 27188386)
- [NOG protein co-treated with the compound co-treated with dorsomorphin co-treated with 4-(5-benzo(1,3)dioxol-5-yl-4-pyridin-2-yl-1H-imidazol-2-yl)benzamide] results in decreased expression of TMEM150C mRNA (PMID 27188386)
- [NOG protein co-treated with the compound co-treated with dorsomorphin co-treated with 4-(5-benzo(1,3)dioxol-5-yl-4-pyridin-2-yl-1H-imidazol-2-yl)benzamide] results in decreased expression of TMEM163 mRNA (PMID 27188386)
- [NOG protein co-treated with the compound co-treated with dorsomorphin co-treated with 4-(5-benzo(1,3)dioxol-5-yl-4-pyridin-2-yl-1H-imidazol-2-yl)benzamide] results in decreased expression of TMEM231 mRNA (PMID 27188386)
- [NOG protein co-treated with the compound co-treated with dorsomorphin co-treated with 4-(5-benzo(1,3)dioxol-5-yl-4-pyridin-2-yl-1H-imidazol-2-yl)benzamide] results in decreased expression of TMEM74 mRNA (PMID 27188386)
- [NOG protein co-treated with the compound co-treated with dorsomorphin co-treated with 4-(5-benzo(1,3)dioxol-5-yl-4-pyridin-2-yl-1H-imidazol-2-yl)benzamide] results in decreased expression of TMTC4 mRNA (PMID 27188386)
- [NOG protein co-treated with the compound co-treated with dorsomorphin co-treated with 4-(5-benzo(1,3)dioxol-5-yl-4-pyridin-2-yl-1H-imidazol-2-yl)benzamide] results in decreased expression of TNFRSF19 mRNA (PMID 27188386)
- [NOG protein co-treated with the compound co-treated with dorsomorphin co-treated with 4-(5-benzo(1,3)dioxol-5-yl-4-pyridin-2-yl-1H-imidazol-2-yl)benzamide] results in decreased expression of TOB1-AS1 mRNA (PMID 27188386)
- [NOG protein co-treated with the compound co-treated with dorsomorphin co-treated with 4-(5-benzo(1,3)dioxol-5-yl-4-pyridin-2-yl-1H-imidazol-2-yl)benzamide] results in decreased expression of TPBG mRNA (PMID 27188386)
- [NOG protein co-treated with the compound co-treated with dorsomorphin co-treated with 4-(5-benzo(1,3)dioxol-5-yl-4-pyridin-2-yl-1H-imidazol-2-yl)benzamide] results in decreased expression of TRAPPC6A mRNA (PMID 27188386)
- [NOG protein co-treated with the compound co-treated with dorsomorphin co-treated with 4-(5-benzo(1,3)dioxol-5-yl-4-pyridin-2-yl-1H-imidazol-2-yl)benzamide] results in decreased expression of TRIM2 mRNA (PMID 27188386)
- [NOG protein co-treated with the compound co-treated with dorsomorphin co-treated with 4-(5-benzo(1,3)dioxol-5-yl-4-pyridin-2-yl-1H-imidazol-2-yl)benzamide] results in decreased expression of TRMT1L mRNA (PMID 27188386)
- [NOG protein co-treated with the compound co-treated with dorsomorphin co-treated with 4-(5-benzo(1,3)dioxol-5-yl-4-pyridin-2-yl-1H-imidazol-2-yl)benzamide] results in decreased expression of TRPC4 mRNA (PMID 27188386)
- [NOG protein co-treated with the compound co-treated with dorsomorphin co-treated with 4-(5-benzo(1,3)dioxol-5-yl-4-pyridin-2-yl-1H-imidazol-2-yl)benzamide] results in decreased expression of TSC2 mRNA (PMID 27188386)
- [NOG protein co-treated with the compound co-treated with dorsomorphin co-treated with 4-(5-benzo(1,3)dioxol-5-yl-4-pyridin-2-yl-1H-imidazol-2-yl)benzamide] results in decreased expression of TSFM mRNA (PMID 27188386)
- [NOG protein co-treated with the compound co-treated with dorsomorphin co-treated with 4-(5-benzo(1,3)dioxol-5-yl-4-pyridin-2-yl-1H-imidazol-2-yl)benzamide] results in decreased expression of TSPOAP1-AS1 mRNA (PMID 27188386)
- [NOG protein co-treated with the compound co-treated with dorsomorphin co-treated with 4-(5-benzo(1,3)dioxol-5-yl-4-pyridin-2-yl-1H-imidazol-2-yl)benzamide] results in decreased expression of TTLL6 mRNA (PMID 27188386)
- [NOG protein co-treated with the compound co-treated with dorsomorphin co-treated with 4-(5-benzo(1,3)dioxol-5-yl-4-pyridin-2-yl-1H-imidazol-2-yl)benzamide] results in decreased expression of TWIST2 mRNA (PMID 27188386)
- [NOG protein co-treated with the compound co-treated with dorsomorphin co-treated with 4-(5-benzo(1,3)dioxol-5-yl-4-pyridin-2-yl-1H-imidazol-2-yl)benzamide] results in decreased expression of TYSND1 mRNA (PMID 27188386)
- [NOG protein co-treated with the compound co-treated with dorsomorphin co-treated with 4-(5-benzo(1,3)dioxol-5-yl-4-pyridin-2-yl-1H-imidazol-2-yl)benzamide] results in decreased expression of UBE2QL1 mRNA (PMID 27188386)
- [NOG protein co-treated with the compound co-treated with dorsomorphin co-treated with 4-(5-benzo(1,3)dioxol-5-yl-4-pyridin-2-yl-1H-imidazol-2-yl)benzamide] results in decreased expression of UBE3D mRNA (PMID 27188386)
- [NOG protein co-treated with the compound co-treated with dorsomorphin co-treated with 4-(5-benzo(1,3)dioxol-5-yl-4-pyridin-2-yl-1H-imidazol-2-yl)benzamide] results in decreased expression of ULK2 mRNA (PMID 27188386)
- [NOG protein co-treated with the compound co-treated with dorsomorphin co-treated with 4-(5-benzo(1,3)dioxol-5-yl-4-pyridin-2-yl-1H-imidazol-2-yl)benzamide] results in decreased expression of UPK1A mRNA (PMID 27188386)
- [NOG protein co-treated with the compound co-treated with dorsomorphin co-treated with 4-(5-benzo(1,3)dioxol-5-yl-4-pyridin-2-yl-1H-imidazol-2-yl)benzamide] results in decreased expression of VASH1 mRNA (PMID 27188386)
- [NOG protein co-treated with the compound co-treated with dorsomorphin co-treated with 4-(5-benzo(1,3)dioxol-5-yl-4-pyridin-2-yl-1H-imidazol-2-yl)benzamide] results in decreased expression of VCAM1 mRNA (PMID 27188386)
- [NOG protein co-treated with the compound co-treated with dorsomorphin co-treated with 4-(5-benzo(1,3)dioxol-5-yl-4-pyridin-2-yl-1H-imidazol-2-yl)benzamide] results in decreased expression of VWF mRNA (PMID 27188386)
- [NOG protein co-treated with the compound co-treated with dorsomorphin co-treated with 4-(5-benzo(1,3)dioxol-5-yl-4-pyridin-2-yl-1H-imidazol-2-yl)benzamide] results in decreased expression of WASF3 mRNA (PMID 27188386)
- [NOG protein co-treated with the compound co-treated with dorsomorphin co-treated with 4-(5-benzo(1,3)dioxol-5-yl-4-pyridin-2-yl-1H-imidazol-2-yl)benzamide] results in decreased expression of WNT5B mRNA (PMID 27188386)
- [NOG protein co-treated with the compound co-treated with dorsomorphin co-treated with 4-(5-benzo(1,3)dioxol-5-yl-4-pyridin-2-yl-1H-imidazol-2-yl)benzamide] results in decreased expression of XPNPEP3 mRNA (PMID 27188386)
- [NOG protein co-treated with the compound co-treated with dorsomorphin co-treated with 4-(5-benzo(1,3)dioxol-5-yl-4-pyridin-2-yl-1H-imidazol-2-yl)benzamide] results in decreased expression of ZBTB10 mRNA (PMID 27188386)
- [NOG protein co-treated with the compound co-treated with dorsomorphin co-treated with 4-(5-benzo(1,3)dioxol-5-yl-4-pyridin-2-yl-1H-imidazol-2-yl)benzamide] results in decreased expression of ZBTB16 mRNA (PMID 27188386)
- [NOG protein co-treated with the compound co-treated with dorsomorphin co-treated with 4-(5-benzo(1,3)dioxol-5-yl-4-pyridin-2-yl-1H-imidazol-2-yl)benzamide] results in decreased expression of ZBTB24 mRNA (PMID 27188386)

Compound: mercuric bromide (MeSH C042720)
